Ortholog: transmembrane protein 218
KEGG ortholog K26674
Symbol: TMEM218

## Diseases
- Joubert syndrome and related disorders (H00530)

## Functional classification
- KEGG Orthology (KO) > Brite Hierarchies > Protein families: signaling and cellular processes > Cilium and associated proteins
- Cilium and associated proteins > Primary cilia and associated proteins > MKS complex

## Genes in model organisms
- Homo sapiens (human): TMEM218
- Mus musculus (house mouse): Tmem218
- Caenorhabditis elegans (nematode): tmem-218
- Rattus norvegicus (rat): Tmem218
- Danio rerio (zebrafish): tmem218

## Cross-references
- TC: 9.B.438.1

## References
- Li C et al. MKS5 and CEP290 Dependent Assembly Pathway of the Ciliary Transition Zone. PLoS Biol 14:e1002416 (2016) doi:10.1371/journal.pbio.1002416
